One subsystem of iECOK1_1307, a genome-scale metabolic model of Escherichia coli IHE3034: 14 reactions and 21 genes.

- 2-Demethylmenaquinol 8 + Fumarate -> 2-Demethylmenaquinone 8 + Succinate in the cytosol. Fumarate reductase (EC 1.3.99.1), encoded by frdD [ECOK1_4665] and frdC [ECOK1_4666] and frdB [ECOK1_4667] and frdA [ECOK1_4668].
- ATP + CoA + Succinate <-> ADP + Phosphate + Succinyl-CoA in the cytosol. Succinyl-CoA synthetase (ADP-forming) (EC 6.2.1.5), encoded by sucC [ECOK1_0727] and sucD [ECOK1_0728].
- Fumarate + H2O <-> L-Malate in the cytosol. Fumarase (EC 4.2.1.2), encoded by fumA [ECOK1_1730] or fumC [ECOK1_1728].
- L-Malate + NAD+ <-> H+ + NADH + Oxaloacetate in the cytosol. Malate dehydrogenase (EC 1.1.1.37, 1.1.1.299), encoded by mdh [ECOK1_3649].
- Acetyl-CoA + H2O + Oxaloacetate -> Citrate + CoA + H+ in the cytosol. Citrate synthase (EC 2.3.3.16, 2.3.3.1, 2.3.3.3), encoded by gltA [ECOK1_0720].
- Citrate <-> Cis-Aconitate + H2O in the cytosol. Aconitase (half-reaction A, Citrate hydro-lyase) (EC 4.2.1.3), encoded by acnB [ECOK1_0120] or acnA [ECOK1_1491].
- Cis-Aconitate + H2O <-> Isocitrate in the cytosol. Aconitase (half-reaction B, Isocitrate hydro-lyase) (EC 4.2.1.3), encoded by acnB [ECOK1_0120] or acnA [ECOK1_1491].
- Isocitrate + NADP+ <-> 2-Oxoglutarate + CO2 + NADPH in the cytosol. Isocitrate dehydrogenase (NADP) (EC 1.1.1.42), encoded by icd [ECOK1_1245].
- 2-Oxoglutarate + CoA + NAD+ -> CO2 + NADH + Succinyl-CoA in the cytosol. 2-Oxogluterate dehydrogenase (EC 1.2.1.52, 2.3.1.61, 1.8.1.4, 1.2.4.2), encoded by lpdA [ECOK1_0118] and sucA [ECOK1_0725] and sucB [ECOK1_0726].
- Citrate -> Acetate + Oxaloacetate in the cytosol. Citrate lyase (EC 4.1.3.6), encoded by (citF [ECOK1_0626] and citE [ECOK1_0627] and citD [ECOK1_0628]) and citX [ECOK1_0625].
- L-Malate + O2 <-> Hydrogen peroxide + Oxaloacetate in the cytosol. Malate oxidase (EC 1.1.5.4), no gene assigned.
- L-Malate + Ubiquinone-8 -> Oxaloacetate + Ubiquinol-8 in the cytosol. Malate dehydrogenase (ubiquinone 8 as acceptor), encoded by mqo [ECOK1_2445].
- L-Malate + Menaquinone 8 -> Menaquinol 8 + Oxaloacetate in the cytosol. Malate dehydrogenase (menaquinone 8 as acceptor), encoded by mqo [ECOK1_2445].
- Fumarate + Menaquinol 8 -> Menaquinone 8 + Succinate in the cytosol. Fumarate reductase, encoded by frdD [ECOK1_4665] and frdC [ECOK1_4666] and frdB [ECOK1_4667] and frdA [ECOK1_4668].

Genes: acnB, acnA, lpdA, sucA, sucB, citF, citE, citD, citX, gltA, frdD, frdC, frdB, frdA, fumA, fumC, icd, mdh, mqo, sucC, sucD

Subsystem: Citric Acid Cycle